Augmented expression in SLE 3 (gene AILE3, UniProt A2VED4, HMDBP10832); also called SubName: Spermidine/spermine N1-acetyltransferase, isoform CRA_a

Organism: Homo sapiens
General function: Involved in N-acetyltransferase activity
Domains: Acetyltransf_1 (PF00583)

Associated metabolites:
Spermidine

Gene Ontology:
Function: catalytic activity; n-acetyltransferase activity; acetyltransferase activity; acyltransferase activity; transferase activity, transferring acyl groups other than amino-acyl groups; transferase activity, transferring acyl groups; transferase activity
Process: metabolic process

References:
PMID 16769699